Complex: Itga7-Itgb11-Lama2 complex
Species: Rattus norvegicus
Database: CORUM
Description: Alpha7-beta1 integrin is a Schwann cell receptor for laminin-2 that provides transmembrane linkage between the Schwann cell basal lamina and cytoskeleton. Since Lama2 from rat was not available in the UniProt database at the time of annotation, the orthologous protein from mouse was used.
Synonyms: integrin complex
Functions: cell adhesion; plasma membrane
Purification: coimmunoprecipitation
Reference: PMID 17598176

Subunits (3):
- Itga7 (integrin subunit alpha 7): Integrin alpha-7
- Itgb1 (integrin subunit beta 1): Integrin beta-1 
- Lama2 (laminin subunit alpha 2): Laminin subunit alpha-2
